Pathway: L-histidine biosynthesis
Organism: Thermotoga neapolitana (strain ATCC 49049 / DSM 4359 / NBRC 107923 / NS-E)

Class: Amino-acid biosynthesis

Sub-pathway: L-histidine from 5-phospho-alpha-D-ribose 1-diphosphate
Step 1 of 9: ATP phosphoribosyltransferase, gene hisG (CTN_1524), UniProt B9K9R7, EC 2.4.2.17
  1-(5-phospho-beta-D-ribosyl)-ATP + diphosphate = 5-phospho-alpha-D-ribose 1-diphosphate + ATP [RHEA:18473]
  Location: Cytoplasm
  Evidence for the pathway: by sequence model
Step 4 of 9: 1-(5-phosphoribosyl)-5-[(5-phosphoribosylamino)methylideneamino] imidazole-4-carboxamide isomerase, gene hisA (CTN_1529), UniProt B9K9S2, EC 5.3.1.16
  1-(5-phospho-beta-D-ribosyl)-5-[(5-phospho-beta-D-ribosylamino)methylideneamino]imidazole-4-carboxamide = 5-[(5-phospho-1-deoxy-D-ribulos-1-ylimino)methylamino]-1-(5-phospho-beta-D-ribosyl)imidazole-4-carboxamide [RHEA:15469]
  Location: Cytoplasm
  Evidence for the pathway: by sequence model
Step 6 of 9: Imidazoleglycerol-phosphate dehydratase, gene hisB (CTN_1527), UniProt B9K9S0, EC 4.2.1.19
  D-erythro-1-(imidazol-4-yl)glycerol 3-phosphate = 3-(imidazol-4-yl)-2-oxopropyl phosphate + H2O [RHEA:11040]
  Location: Cytoplasm
  Evidence for the pathway: by sequence model
Step 7 of 9: Histidinol-phosphate aminotransferase, gene hisC (CTN_1526), UniProt B9K9R9, EC 2.6.1.9
  L-histidinol phosphate + 2-oxoglutarate = 3-(imidazol-4-yl)-2-oxopropyl phosphate + L-glutamate [RHEA:23744]
  Cofactors: pyridoxal 5'-phosphate
  Evidence for the pathway: by sequence model
